Reaction: GM1 + N-Acetylneuraminate <=> GD1a + H2O
KEGG reaction R06253

## Equation
GM1 + N-Acetylneuraminate <=> GD1a + H2O

## Compounds
- H2O (C00001, H2O)
- N-Acetylneuraminate (C00270, C11H19NO9)

## Enzymes
- exo-alpha-sialidase (EC 3.2.1.18)

## Comment
- Same as: R04650
